MIR513B (Homo sapiens): relations recorded in Comparative Toxicogenomics Database

MIR513B is affected by sodium arsenite [PMID 28972549, 34032870].